EC 2.7.1.19: phosphoribulokinase

Reaction catalysed:
- D-ribulose 5-phosphate + ATP = D-ribulose 1,5-bisphosphate + ADP + H(+)
Other names: phosphopentokinase
Class: Transferases (EC 2.-.-.-) > Transferring phosphorus-containing groups (EC 2.7.-.-) > Phosphotransferases with an alcohol group as acceptor (EC 2.7.1.-)
Rhea reactions: D-ribulose 5-phosphate + ATP = D-ribulose 1,5-bisphosphate + ADP + H(+) (RHEA:19365)
Pathways recorded on its proteins:
- Carbohydrate biosynthesis; Calvin cycle (18)

Swiss-Prot proteins (20 in 17 organisms):
- Arabidopsis thaliana (Mouse-ear cress): At1g32060 (P25697)
- Cereibacter sphaeroides (Rhodobacter sphaeroides): prkA (P12033), prkB (P23010)
- Chlamydomonas reinhardtii (Chlamydomonas smithii): PRKA (P19824)
- Cupriavidus necator (strain ATCC 17699 / DSM 428 / KCTC 22496 / NCIMB 10442 / H16 / Stanier 337) (Ralstonia eutropha): cfxP (P19924), cfxP (P19923)
- Escherichia coli (strain K12): prkB (P0AEX5)
- Mesembryanthemum crystallinum (Common ice plant) (Cryophytum crystallinum): P27774
- Monoraphidium minutum (Green microalga) (Selenastrum minutum): P25933, P25934
- Nitrobacter vulgaris: cbbP (P37100)
- Pinus pinaster (Maritime pine): P81664
- Rhizobium meliloti (strain 1021) (Ensifer meliloti) (Sinorhizobium meliloti): cbbP (P58347)
- Shigella flexneri: prkB (P0AEX6)
- Sinorhizobium medicae (strain WSM419) (Ensifer medicae): cbbP (P56887)
- Spinacia oleracea (Spinach): P09559
- Synechocystis sp. (strain ATCC 27184 / PCC 6803 / Kazusa): prk (P37101)
- Triticum aestivum (Wheat): P26302
- Vitis sp. (Grape): P85112
- Xanthobacter flavus: cbbP (P23015)
